Receptor: ABCB4
Organism: Homo sapiens
Protein name: Phosphatidylcholine translocator ABCB4

Ligands in cell-cell communication lists:
- Arachidonic acid: listed by MetaLinksDB; metabolite activation; score 900
- Eicosapentaenoic acid: listed by MetaLinksDB; metabolite activation; score 900
- Linoleic acid: listed by MetaLinksDB; metabolite activation; score 900
- Linolenelaidic acid: listed by MetaLinksDB; metabolite activation; score 910
- Palmitic acid: listed by MetaLinksDB; metabolite activation; score 912
- alpha-Linolenic acid: listed by MetaLinksDB; metabolite activation; score 910